MNXR104893: reaction in the MetaNetX namespace

Reaction: Tetramycolyl hexaarabinoside (tdm1 + tdm3 + tre) (Mtb) (MNXM13011) + 2 H2O (WATER) = alpha,alpha-trehalose (MNXM1364185) + Trehalose dimycolate (alpha mycolate + ketomycolate) (MNXM4123) + Trehalose dimycolate (alpha mycolate + methoxymycolate) (MNXM7825)
Not balanced or not checked.
Compounds:
- Tetramycolyl hexaarabinoside (tdm1 + tdm3 + tre) (Mtb) (MNXM13011; biggM:tmha2)
- H2O (WATER; mnx:WATER), H2O, charge 0, SMILES [H]O[H]
- alpha,alpha-trehalose (MNXM1364185; chebi:16551), C12H22O11, charge 0, SMILES OC[C@H]1O[C@H](O[C@H]2O[C@H](CO)[C@@H](O)[C@H](O)[C@H]2O)[C@H](O)[C@@H](O)[C@@H]1O
- Trehalose dimycolate (alpha mycolate + ketomycolate) (MNXM4123; biggM:tdm3)
- Trehalose dimycolate (alpha mycolate + methoxymycolate) (MNXM7825; biggM:tdm1)

The same reaction in each source database:
- BiGG TMHAS2: 2 H2O H2O + Tetramycolyl hexaarabinoside (tdm1 + tdm3 + tre) (Mtb) = Trehalose + Trehalose dimycolate (alpha mycolate + ketomycolate) + Trehalose dimycolate (alpha mycolate + methoxymycolate)
